B3GALT9 (Homo sapiens): relations recorded in Comparative Toxicogenomics Database

B3GALT9 is affected by iron dichloride [PMID 35984750].